DNAH5: pathway-derived functional interactions
Reactome functional interaction network. Organism: Homo sapiens.

- DNAH5 is functionally linked, without direction, to [same complex, shared input] CLIP1, DCTN2, DCTN3, DCTN6, PAFAH1B1.
- DNAH5 is functionally linked, without direction, to [same complex] DCTN1, HAP1, HTT, TUBB, TUBB1, TUBB2A, TUBB2B, TUBB3, TUBB4A, TUBB4B, TUBB6, TUBB8.